RHEA:19789: 4-(dimethylamino)phenylazoxybenzene reductase

Enzyme classification: EC 1.7.1.11, 4-(dimethylamino)phenylazoxybenzene reductase
Equation: 4-(dimethylamino)azobenzene + NADP(+) + H2O = 4-(dimethylamino)phenylazoxybenzene + NADPH + H(+)
Left side:
- 4-(dimethylamino)azobenzene: CHEBI:17903; formula C14H15N3, charge 0; SMILES CN(C)c1ccc(N=Nc2ccccc2)cc1
- NADP(+) [NADP(3−)]: CHEBI:58349; formula C21H25N7O17P3, charge -3; SMILES NC(=O)c1ccc[n+]([C@@H]2O[C@H](COP(=O)([O-])OP(=O)([O-])OC[C@H]3O[C@@H](n4cnc5c(N)ncnc54)[C@H](OP(=O)([O-])[O-])[C@@H]3O)[C@@H](O)[C@H]2O)c1
- H2O [water]: CHEBI:15377; formula H2O, charge 0; SMILES O
Right side:
- 4-(dimethylamino)phenylazoxybenzene: CHEBI:17467; formula C14H15N3O, charge 0; SMILES CN(C)c1ccc(/N=[N+](\[O-])c2ccccc2)cc1
- NADPH [NADPH(4−)]: CHEBI:57783; formula C21H26N7O17P3, charge -4; SMILES NC(=O)C1=CN([C@@H]2O[C@H](COP(=O)([O-])OP(=O)([O-])OC[C@H]3O[C@@H](n4cnc5c(N)ncnc54)[C@H](OP(=O)([O-])[O-])[C@@H]3O)[C@@H](O)[C@H]2O)C=CC1
- H(+) [hydron]: CHEBI:15378; formula H, charge 1; SMILES [H+]
Reaction SMILES (left to right): CN(C)C1=CC=C(N=NC2=CC=CC=C2)C=C1.NC(=O)C1=CC=C[N+]([C@@H]2O[C@H](COP(=O)([O-])OP(=O)([O-])OC[C@H]3O[C@@H](N4C=NC5=C4N=CN=C5N)[C@H](OP(=O)([O-])[O-])[C@@H]3O)[C@@H](O)[C@H]2O)=C1.[H]O[H]>>CN(C)C1=CC=C(/N=[N+](\[O-])C2=CC=CC=C2)C=C1.NC(=O)C1=CN([C@@H]2O[C@H](COP(=O)([O-])OP(=O)([O-])OC[C@H]3O[C@@H](N4C=NC5=C4N=CN=C5N)[C@H](OP(=O)([O-])[O-])[C@@H]3O)[C@@H](O)[C@H]2O)C=CC1.[H+]
Status: approved, chemically balanced.
Gene Ontology function: GO:0047136 4-(dimethylamino)phenylazoxybenzene reductase activity
Cross-references: MetaCyc 1.6.6.12-RXN; KEGG R04303

Literature: PMID:3152268
